Category: Hexose transporter family
Organism: Homo sapiens
Source: scConnect, family

Members (5):
- SLC5A1, SLC5A10, SLC5A2, SLC5A4, SLC5A9